# Camalexin Biosynthesis (SMP0121212, PW122506)

Organism: Arabidopsis thaliana
Category: Metabolite Pathway / Metabolic

## Description
Camalexin is a compound produced by Arabadopsis thaliana, used in plant defense. Its accumulation is induced by contact with parasites, and it inhibits the growth of those parasites. Synthesis of camalexin starts with L-tryptophan, which reacts using tryptophan N-monooxygenases 1 and 2 to form N-hydroxy-L-tryptophan. This then reacts using the same enzyme to form N,N-dihydroxy-L-tryptophan, which spontaneously forms (E)-indol-3-ylacetaldoxime. (E)-indol-3-ylacetaldoxime reversibly reacts with a indoleacetaldoxime dehydratase enzyme to form (Z)-indol-3-ylacetaldoxime, its isomer. The isomer then loses a water molecule via indoleacetaldoxime dehydratase again, forming 3-indoleacetonitrile. Another reaction with indoleacetaldoxime dehydratase forms 2-hydroxy-2-(1H-indol-3-yl0acetonitrile, which then reacts one final time with the indoleacetaldoxime dehydratase enzyme to lose a water molecule and form dehydro(indole-3-yl)acetonitrile. At this point, a glutatione molecule is added using glutatione S-transferase F6 to form (glutation-S-yl)(1H-indol-3-yl)acetonitrile. A water molecule is added by gamma-glutamyl peptidases 1 and 3, as well as glutathione hydrolase 3, forming L-glutamic acid as a side product, as well as (L-cysteinylglycin-S-yl)(1H-indol-3-yl)acetonitrile. An unknown enzyme then catalyzes a reaction that adds a water molecule and removes a glycine, forming 2-(cystein-S-yl)-2-(1H-indol-3-yl)-acetonitrile. Then, in a reaction using bifunctional dihydrocamalexate synthase/camalexin synthase, an oxygen molecule is added, a hydrogen ion, hydrogen cyanide molecule and water molecule are removed, and (R)-dihydrocamalexate is formed. Finally, the same enzyme catalyzes the formation of camalexin, the final product of this pathway.

## Reactions and transport
1. [Reduced NADPH---hemoprotein reductase] + Oxygen + L-Tryptophan => Water + [Oxidized NADPH---hemoprotein reductase] + N-hydroxy-L-tryptophan + Hydrogen Ion; enzyme: Tryptophan N-monooxygenase (CYP79B2, CYP79B3)
2. [Reduced NADPH---hemoprotein reductase] + N-hydroxy-L-tryptophan + Oxygen => Water + [Oxidized NADPH---hemoprotein reductase] + N,N-dihydroxy-L-tryptophan; enzyme: Tryptophan N-monooxygenase (CYP79B2, CYP79B3)
3. Hydrogen Ion + N,N-dihydroxy-L-tryptophan => Water + (E)-indol-3-ylacetaldoxime + Carbon dioxide; spontaneous
4. (E)-indol-3-ylacetaldoxime <=> (Z)-indol-3-ylacetaldoxime; enzyme: Indoleacetaldoxime dehydratase (CYP71A13); EC 4.99.1.6
5. (Z)-indol-3-ylacetaldoxime => Water + 3-Indoleacetonitrile; enzyme: Indoleacetaldoxime dehydratase (CYP71A13)
6. [Reduced NADPH---hemoprotein reductase] + 3-Indoleacetonitrile + Oxygen => Water + [Oxidized NADPH---hemoprotein reductase] + 2-hydroxy-2-(1H-indol-3-yl)acetonitrile; enzyme: Indoleacetaldoxime dehydratase (CYP71A13)
7. 2-hydroxy-2-(1H-indol-3-yl)acetonitrile => Water + Dehydro(indole-3-yl)acetonitrile; enzyme: Indoleacetaldoxime dehydratase (CYP71A13)
8. Glutathione + Dehydro(indole-3-yl)acetonitrile => (glutathion-S-yl)(1H-indol-3-yl)acetonitrile; enzyme: Glutathione S-transferase F6 (GSTF6); EC 2.5.1.18; in Cytosol
9. (glutathion-S-yl)(1H-indol-3-yl)acetonitrile + Water => L-Glutamic acid + (L-cysteinylglycin-S-yl)(1H-indol-3-yl)acetonitrile; enzyme: Glutathione γ-glutamyl hydrolase/transpeptidase 4 (GGP1, GGT4, GGP3); EC 3.4.19.13,2.3.2.2; in Cytosol
10. Water + (L-cysteinylglycin-S-yl)(1H-indol-3-yl)acetonitrile => 2-(cystein-S-yl)-2-(1H-indol-3-yl)-acetonitrile + Glycine; EC 5.4.99.-
11. 2-(cystein-S-yl)-2-(1H-indol-3-yl)-acetonitrile + [Reduced NADPH---hemoprotein reductase] + Oxygen => 2 Water + (R)-dihydrocamalexate + Hydrogen Ion + Hydrogen cyanide; enzyme: Bifunctional dihydrocamalexate synthase/camalexin synthase (PAD3); EC 1.14.19.52
12. (R)-dihydrocamalexate + [Reduced NADPH---hemoprotein reductase] + Hydrogen Ion + Oxygen => 2 Water + [Oxidized NADPH---hemoprotein reductase] + Carbon dioxide + Camalexin; enzyme: Bifunctional dihydrocamalexate synthase/camalexin synthase (PAD3)

## Linked pathways
Tryptophan Metabolism (SMP0002445) via L-Tryptophan

## Proteins
Glutathione hydrolase 3 (GGT4, Q9M0G0); Gamma-glutamyl peptidase 1 (GGP1, Q9M0A7); Gamma-glutamyl peptidase 3 (GGP3, Q9M0A5); Bifunctional dihydrocamalexate synthase/camalexin synthase (PAD3, Q9LW27); Indoleacetaldoxime dehydratase (CYP71A13, O49342); Glutathione S-transferase F6 (GSTF6, P42760); Tryptophan N-monooxygenase 2 (CYP79B3, Q501D8); Tryptophan N-monooxygenase 1 (CYP79B2, O81346)

## Metabolites
(E)-indol-3-ylacetaldoxime; (L-cysteinylglycin-S-yl)(1H-indol-3-yl)acetonitrile; (R)-dihydrocamalexate; (Z)-indol-3-ylacetaldoxime; (glutathion-S-yl)(1H-indol-3-yl)acetonitrile; 2-(cystein-S-yl)-2-(1H-indol-3-yl)-acetonitrile; 2-hydroxy-2-(1H-indol-3-yl)acetonitrile; 3-Indoleacetonitrile; Camalexin; Carbon dioxide; Dehydro(indole-3-yl)acetonitrile; Glutathione; Glycine; Hydrogen Ion; Hydrogen cyanide; L-Glutamic acid; L-Tryptophan; N,N-dihydroxy-L-tryptophan; N-hydroxy-L-tryptophan; Oxygen; Water; [Oxidized NADPH---hemoprotein reductase]; [Reduced NADPH---hemoprotein reductase]

## References
PMID 19567706, PMID 21712415, PMID 15148388, PMID 17073786, PMID 25953104, PMID 17573535, PMID 16766671, PMID 21239642, PMID 9046593, PMID 10922360